GIM3 (SGD:S000005097)
Organism: Saccharomyces cerevisiae S288C
Type: Gene Ontology causal activity model

Annotated activities:
- GIM3 acts in positive regulation of transcription elongation by RNA polymerase II [PMID 24068951]
- GIM3 acts in meiotic chromosome segregation [PMID 42647631]
- GIM3 acts in positive regulation of ascospore formation [PMID 42647631]
- GIM3 acts in tubulin complex assembly [PMID 9463374]
- GIM3 acts in cytoplasm protein quality control by the ubiquitin-proteasome system [PMID 27448207]
- GIM3 has tubulin binding [PMID 9463374]
Other statements:
- GIM3 (located in cytoplasm) [PMID 9463374]
- GIM3 (part of prefoldin complex) [PMID 9463374]